Reaction: H2O + Ac-LASADNIDIS <-> NH2-NIDIS-OH + Ac-LASAD (SABIO-RK)
MetaNetX Reaction: MNXR130747

Plasmodium falciparum: subtilisin (EC 3.4.21.62).
  H2O + Ac-LASADNIDIS => NH2-NIDIS-OH + Ac-LASAD; rate law Michaelis-Menten; recombinant; pH 8.2, 37 °C; Km(Ac-LASADNIDIS) 0.002063 ± 0.00034 M, Vmax 1.917e-08 ± 1.389e-09 M s^-1